KEGG pathway mapping of inositol phosphate metabolism in strain Mz49, highlighting annotated genes (in red) involved in phytic acid degradation
Genomic prediction of phytase potential and stress tolerance in maize-associated plant growth-promoting rhizobacterium Enterobacter cloacae Mz49. Mai A. Amer, et al. AMB Express. 2025;15(NA). PMC12712290, F4

KEGG pathway mapping of inositol phosphate metabolism in strain Mz49, highlighting annotated genes (in red) involved in phytic acid degradation. Detected enzymes include myo-inositol 2-dehydrogenase 1 (EC 1.1.1.18), malonate-semialdehyde dehydrogenase [inositol] (EC 1.2.1.18), 5-keto-2-deoxygluconokinase (EC 2.7.1.92), inositol-1-monophosphatase suhB (EC 3.1.3.25), 2-hydroxy-6-oxo-6-phenylhexa-2, 4-dienoate hydrolase (EC 3.7.1), inosose dehydratase (EC 4.2.1.44), and triosephosphate isomerase (EC 5.3.1.1)
